SynGO synapse annotation of Exoc7
Organism: Rattus norvegicus
Type: Gene Ontology causal activity model
Rationale: Fig. 5: Endogenous Exo70 is associated to synapse junctions. The brains from 12 weeks-old rats were fractionated by differential centrifugation. Exo70 is present in ELKS2-positive, Synaptohysin-negative PSD fraction. Fig. 6: Endogenous Exo70 is found in both pre- and postsynaptic compartments: Rat hippocampal neurons were fixed at DIV 21 and immuno-stained for Exo70. Co-localization was observed with SHANK2 (post) and Bassoon (pre). No quantification. Exo70 puncta were also present without Shank2 or Bassoon colocalization. Experimental description: M&M: hippocampi were dissected from embryonic Sprague-Dawley rats (E18). Neurons were dissociated with trypsin and plated antibody; rabbit Exo70 1:1000 (Proteintech, USA)
Gene products: Exoc7

Annotated activities:
1. activity of Exoc7 [cell fractionation, cell-based assay, confocal microscopy, immunodetection assay, qualitative western immunoblotting, super-resolution microscopy: PMID 30374940]
   occurs in: postsynapse (part of hippocampal formation) [PMID 30374940]